Caption: Schematic representation of the Raetz pathway for the synthesis of Kdo2-lipid A. Shown is the pathway as operative in E. coli K-12 according to Ref. . The pathway is composed of nine conserved enzymes located in the cytoplasm or the cytoplasmic membrane. The chemical structure of substrates and products of the reactions is indicated. From the top left, arrows show the order of reactions, and the corresponding enzymes are colored according to the resulting structural modification of the product. Where appropriate, the names of substrates or products are specified.
Paper: Substrate specificity of the pyrophosphohydrolase LpxH determines the asymmetry of Bordetella pertussis lipid A. Jesús Arenas, et al. J Biol Chem. 2019 May 17;294(20):7982-7989. PMC6527161, F2
Pathway figure: Raetz pathway for the synthesis of Kdo2-lipid A
